Pancreatic acinar cell tumors
Key event 1725, AOP-Wiki

Level of organisation: Molecular
Upstream events: Acinar cell proliferation
Taxa (evidence): Homo sapiens (moderate), Macaca fascicularis (moderate), Rattus norvegicus (high), Mus musculus (moderate)
Life stages: All life stages (high)
Sex: Mixed (high)

Part of:
- Trypsin inhibition leading to pancreatic acinar cell tumors (AOP 316, as adverse outcome)

How it works:
Several reports have shown that increased blood CCK levels directly stimulate acinar cell proliferation via CCK1 receptors in rats as follows:
In rats with a sustained increase in the CCK level due to treatment with a CCK1 receptor agonist (CCK-8), acinar cell proliferation and pancreatic hypertrophy were induced [Folsch UR et al, 1978; Povoski SP et al, 1994]. Endogenous and exogenous increases in blood CCK levels induced pancreatic hypertrophy due to the direct action of CCK on acinar cells [Yamamoto M et al, 2003]. Repeated administration of the CCK1 receptor agonist GI181771X to rats and mice resulted in pancreatic injury, hypertrophy and diffuse/focal hyperplasia of acinar cells, and zymogen degranulation depending on the dose and dosing period [Myer JR et al, 2014].
Administration of the trypsin inhibitor A8947 to rats increased pancreatic weight; however, infusion of the selective CCK1 receptor antagonist MK-329 using an osmotic minipump completely diminished this effect of A8947 on pancreatic weight [Obourn JD et al, 1997].
These results indicate that CCK directly stimulates pancreatic acinar cell proliferation via CCK1 receptors, and trypsin inhibition enhances acinar cell proliferation due to an increased plasma level of CCK.

How it is measured or detected:
Pancreatic acinar cell proliferation is evaluated based on measurements of pancreatic weight and DNA and RNA levels [Folsch UR et al, 1978; Povoski SP et al, 1994; Tashiro M et al, 2004], as well as histopathological examination [Povoski SP et al, 1994]. In these experiment, pancreatic weight, protein content, RNA content, DNA content, protein-DNA ratio, RNA-DNA ratio, pancreatic area per nucleus, and number of mitoses per 10,000 acinar cells could be determined. Among such parameters, Increased DNA content and number of mitoses per 10,000 acinar cells are indicative of acinar cell hyperplasia, and the others suggest pancreatic or acinar cell hypertrophy and increased pancreatic protein synthesis.

Taxonomic applicability:
In monkeys receiving repeated dosing of the CCK1 receptor agonist GI181771X for up to 52 weeks, no hypertrophy or histopathological changes of the pancreas were observed, but these results differed from those of rats [Myer JR et al, 2014]. In humans, obese patients treated with GI181771X for 24 weeks showed no abnormal changes in the pancreas by ultrasonography or MRI [Jordan J et al, 2008]. On the other hand, oral ingestion of raw soya flour, which contains trypsin inhibitors, increased the release of CCK in humans [Calam J et al, 1987]. In addition, some epidemiological studies reported that the incidence of pancreatic tumors in humans administered high levels of protease inhibitors was decreased [Messina M and Messina V, 1991; Miller RV, 1978]. These results suggest no relevance between pancreatic growth/tumor development and CCK-agonist treatment in humans or non-human primates.
As indicated above, the effects of CCK on acinar cell proliferation differ between rodents and humans. In rodents, proliferation of pancreatic acinar cells is regulated directly via CCK1 receptors expressed on their surfaces. However, in humans, CCK1 receptor density on the surface of pancreatic acinar cells is low, and exocrine secretion is innervated by vagal afferent nerves, with little effect on acinar cell proliferation.

References:
1. Calam J, Bojarski JC, Springer CJ: Raw soya-bean flour increases cholecystokinin release in man. Br J Nutr 58:175-179,1987
2. Folsch UR, Winckler K, Wormsley KG: Influence of repeated administration of cholecystokinin and secretin on the pancreas of the rat. Scand J Gastroenterol 13:663-671,1978
3. Jordan J, Greenway FL, Leiter LA, Li Z, Jacobson P, Murphy K, Hill J, Kler L, Aftring RP: Stimulation of cholecystokinin-A receptors with GI181771X does not cause weight loss in overweight or obese patients. Clin Pharmacol Ther 83:281-287,2008
4. Messina M, Messina V: Increasing use of soyfoods and their potential role in cancer prevention. J Am Diet Assoc 91:836-840,1991
5. Miller RV: Epidemiology. Alan R. Liss, New York (pp) 39-57,1978
6. Myer JR, Romach EH, Elangbam CS: Species- and dose-specific pancreatic responses and progression in single- and repeat-dose studies with GI181771X: a novel cholecystokinin 1 receptor agonist in mice, rats, and monkeys. Toxicol Pathol 42:260-274,2014
7. Obourn JD, Frame SR, Chiu T, Solomon TE, Cook JC: Evidence that A8947 enhances pancreas growth via a trypsin inhibitor mechanism. Toxicol Appl Pharmacol 146:116-126,1997
8. Povoski SP, Zhou W, Longnecker DS, Jensen RT, Mantey SA, Bell RH Jr: Stimulation of in vivo pancreatic growth in the rat is mediated specifically by way of cholecystokinin-A receptors. Gastroenterology 107:1135-1146,1994
9. Tashiro M, Samuelson LC, Liddle RA, Williams JA: Calcineurin mediates pancreatic growth in protease inhibitor-treated mice. Am J Physiol Gastrointest Liver Physiol 286:G784-790,2004
10. Yamamoto M, Otani M, Jia DM, Fukumitsu K, Yoshikawa H, Akiyama T, Otsuki M: Differential mechanism and site of action of CCK on the pancreatic secretion and growth in rats. Am J Physiol Gastrointest Liver Physiol 285:G681-687,2003